# ELANE
Organism: Homo sapiens
Identifier: P08246
Protein name: Neutrophil elastase

Regulation collected from pathway and interaction resources:
1. SERPINE1 (Plasminogen activator inhibitor 1) inhibits ELANE [HPRD, SPIKE, Wang; PMID 7521069, 16713569]
2. SLPI (Antileukoproteinase) inhibits ELANE [HINT, HPRD, Wang; PMID 10702419, 18421166]
3. CEBPA (CCAAT/enhancer-binding protein alpha) activates ELANE [SPIKE, Wang; PMID 15676205]
4. GFI1 (Zinc finger protein Gfi-1) inhibits ELANE [InnateDB, Wang; PMID 19506020]
5. RUNX1 (Runt-related transcription factor 1) activates ELANE [SPIKE; PMID 15676205]
6. SPI1 (Transcription factor PU.1) activates ELANE [SPIKE, Wang; PMID 9689920]
7. THBS1 (Thrombospondin-1) inhibits ELANE [HPRD, Wang; PMID 8463250]
8. Signalling regulators without a cited paper, each activates ELANE: CEBPB, CEBPD, DEFB4B, MAPK1, MYB, PF4 [Wang]
9. CEBPA (CCAAT/enhancer-binding protein alpha) induces transcription of ELANE [ExTRI, NTNU.Curated, RegNetwork, SIGNOR, TRED, TRRUST, DoRothEA confidence A; PMID 12949251, 16247445, 17360796, 19620402, 8756629]
10. MYB (Transcriptional activator Myb) induces transcription of ELANE [ExTRI, GEREDB, GOA, NTNU.Curated, RegNetwork, TRED, TRRUST, DoRothEA confidence A; PMID 10233885, 14732495, 16247445, 8756629, 9192779]
11. SPI1 (Transcription factor PU.1) induces transcription of ELANE [DoRothEA-A, ExTRI, GEREDB, HOCOMOCO, NTNU.Curated, PAZAR, RegNetwork, TRED, TRRUST, DoRothEA confidence A; PMID 14732495, 16247445, 8756629, 9192779, 9689920]
12. GFI1 (Zinc finger protein Gfi-1) induces transcription of ELANE [ExTRI, TRRUST, DoRothEA confidence D; PMID 12778173, 16888099, 18328744, 19506020]
13. LEF1 (Lymphoid enhancer-binding factor 1) induces transcription of ELANE [ExTRI, GEREDB, NTNU.Curated, RegNetwork, SIGNOR, TRED, TRRUST, DoRothEA confidence A; PMID 14594802, 17360796, 19620402]
14. RUNX1 (Runt-related transcription factor 1) induces transcription of ELANE [ExTRI, SIGNOR, TRRUST, DoRothEA confidence D; PMID 14594802, 16247445, 9710117]
15. RUNX2 (Runt-related transcription factor 2) induces transcription of ELANE [SIGNOR, TRRUST, DoRothEA confidence D; PMID 14594802]
16. RUNX3 (Runt-related transcription factor 3) induces transcription of ELANE [SIGNOR; PMID 14594802]
17. Transcription factors without a cited paper, each induces transcription of ELANE: ETS1, GABPA [TFactS]
18. Transcription factors without a cited paper, each represses transcription of ELANE: HDAC1+NCOR1+SIN3A, HDAC2+NCOR1+SIN3A [KEGG-MEDICUS]
19. Binding partners, no direction known: CAMP [HPRD, InnateDB; PMID 11389039]; ELANE [HINT, HPRD; PMID 12190311, 21549129, 26083237, 30084397, 31484779, 32176480, 36736422]; ELN [HPRD, InnateDB; PMID 10471600, 10544250]; LPA [HINT, HPRD; PMID 8864963, 9111002]; SERPINA1 [HINT, HPRD, SPIKE; PMID 10867014, 15131125, 16321984, 17145710]; SERPINF2 [BioGRID, HINT, HPRD; PMID 6980881, 2437112]

Intercellular roles and location: ecm regulator, extracellular, intracellular, receptor, secreted, secreted enzyme, secreted peptidase, transmembrane